Reactions of EC class 2.7.99 outside named pathways (BKMS-react)

- triphosphate-protein phosphotransferase (EC 2.7.99.1): triphosphate + [microsomal-membrane protein] = diphosphate + phospho-[microsomal-membrane protein]
   note: natural substrates, protein
   ids: MetaCyc 2.7.99.1-RXN; BRENDA BR47718
- diadenosine 5',5''''-P1,P4-tetraphosphate synthase (diphosphate-forming) (EC 2.7.99.B1): 2 ATP = diadenosine 5',5''''-P1,P4-tetraphosphate + diphosphate
   note: natural substrates
   ids: MetaCyc RXN0-5208; BRENDA BR48933
- triphosphate-protein phosphotransferase (EC 2.7.99.1): Diphosphate + Microsomal-membrane protein <=> Orthophosphate + O-Phospho-microsomal-membrane protein
   note: natural substrates, protein
   ids: KEGG R04312
-  (EC 2.7.99): [protein]-L-aspartate + [protein]-N-phospho-L-histidine = [protein]-L-histidine + [protein]-phospho-L-aspartate
   note: natural substrates, protein
   ids: MetaCyc RXN-19854
- triphosphate-protein phosphotransferase (EC 2.7.99.1): diphosphate + microsomal polypeptides = phosphate + phosphorylated microsomal polypeptides
   note: natural substrates, generic, protein
   ids: BRENDA BS356958
- triphosphate-protein phosphotransferase (EC 2.7.99.1): triphosphate + [microsomal membrane protein] = diphosphate + phosphorylated [microsomal membrane protein]
   note: natural substrates
   ids: BRENDA BS378740